probable transcriptional regulator (PA2547)

Organism: Pseudomonas aeruginosa PAO1
Location: Cytoplasmic
General function: regulation of transcription, DNA-templated
Specific function: sequence-specific DNA binding transcription factor activity

Gene Ontology:
Function: sequence-specific DNA binding transcription factor activity
Process: regulation of transcription, DNA-templated